SBML model, repository matthiaskoenig/sbmlutils: Mammalian Cell Cycle 2006

Organism: Mammalia
Publication: PMID 16873462, doi:10.1093/bioinformatics/btl210, doi:10.1016/j.jtbi.2004.04.039
Annotated as: GO:0007049

Mammalian Cell Cycle 2006
Taxonomy: 40674 (Mammals) Formalism: Boolean model Species: 10 Inputs: 1 Transitions: 10 Interactions: 35 Publication: https://doi.org/10.1093/bioinformatics/btl210 Source: https://research.cellcollective.org/dashboard#module/mammalian-cell-cycle-2006 Description: See publication Keywords: Cell cycle, Boolean model
Biological process: The cell cycle involves a succession of molecular events leading to the reproduction of the genome of a cell (Synthesis or S phase) and its division into two daughter cells (Mitosis, or M phase). The M phase itself encompasses different sub-phases (prophase, meta- phase, anaphase, telophase) characterised by specific chromosomal and nuclear changes (respectively: condensation of the chromatin, alignment of the chromosomes, separation of the sister chromatids, and formation of the two daughter nuclei). The S and M phases are preceded by two gap phases, called G1 and G2 respectively (for a review, see, for example, Tessema et al., 2004). These events are very well known and can easily be monitored with an optical microscope.
Model description: This model is a Boolean model of the G1/S restriction point control of mammalian cell cycle developed by Fauré et al.


Species
- APC/C activator protein CDC20: symbol Cdc20; UniProt P26309 CDC20; UniProt Q12834 CDC20
- PC/C activator protein CDH1: symbol Cdh1; UniProt P53197 CDH1; UniProt Q9UM11 FZR1
- cdk2/Cyclin A: symbol CycA
- CycB
- cdk4/6-Cyclin D: symbol CycD
- cdk2/Cyclin E: symbol CycE
- E2F
- CDKN1B: symbol p27; UniProt P46527 CDKN1B
- Retinoblastoma 1: symbol Rb; UniProt P06400 RB1; GeneID 5925
- E2 ubiquitin conjugating enzyme UbcH10: symbol UbcH10; UniProt O00762 UBE2C

Logical rules
- APC/C activator protein CDC20: level 1 if CycB >= 1; otherwise 0
   inputs: CycB (activates)
   PMID 12208841
   Level 1: CycB CycB indirectly activates Cdc20 (Harper et al., 2002).
- PC/C activator protein CDH1: level 1 if CycA = 0 and CycB = 0 or Cdc20 >= 1 or p27 >= 1 and CycB = 0; otherwise 0
   inputs: APC/C activator protein CDC20 (activates), cdk2/Cyclin A (inhibits), CycB (inhibits), CDKN1B (activates)
   PMID 12208841, PMID 15363676
   Level 1: (! CycA & ! CycB) | (Cdc20) | (p27 & ! CycB) The activity of Cdh1 requires the absence of CycB and CycA, which inhibit it by phosphorylation (Harper et al., 2002); Cdc20 further activates Cdh1. (Novak and Tyson, 2004); p27 allows the presence of CycA, by blocking its activity.
- cdk2/Cyclin A: level 1 if E2F >= 1 and Rb = 0 and Cdc20 = 0 and not (Cdh1 >= 1 and UbcH10 >= 1) or CycA >= 1 and Rb = 0 and Cdc20 = 0 and not (Cdh1 >= 1 and UbcH10 >= 1); otherwise 0
   inputs: APC/C activator protein CDC20 (inhibits), PC/C activator protein CDH1 (inhibits), cdk2/Cyclin A (activates), E2F (activates), Retinoblastoma 1 (inhibits), E2 ubiquitin conjugating enzyme UbcH10 (inhibits)
   PMID 12208841, PMID 15558010, PMID 9529602
   Level 1: (E2F & ! Rb & ! Cdc20 & ! (Cdh1 & UbcH10)) | (CycA & ! Rb & ! Cdc20 & ! (Cdh1 & UbcH10)) The transcription of CycA is activated by E2F in the absence of Rb, which blocks this activation(Helin, 1998), in the absence of Cdc20, as well as of the pair formed by Cdh1 and UbcH10, which both lead to the degradation of CycA (Harper et al., 2002; Rape and Kirschner, 2004);CycA is stable in the absence of its inhibitors Rb, Cdc20, and of the pair Cdh1 and UbcH10.
- CycB: level 1 if Cdc20 = 0 and Cdh1 = 0; otherwise 0
   inputs: APC/C activator protein CDC20 (inhibits), PC/C activator protein CDH1 (inhibits)
   PMID 12208841
   Level 1: ! Cdc20 & ! Cdh1 CycB is active in the absence of both Cdc20 and Cdh1, which target CycB for destruction (Harper et al., 2002).
- cdk4/6-Cyclin D: level 1 if CycD >= 1; otherwise 0
   inputs: cdk4/6-Cyclin D (activates)
   Level 1: CycD CycD is an input, considered as constant.
- cdk2/Cyclin E: level 1 if E2F >= 1 and Rb = 0; otherwise 0
   inputs: E2F (activates), Retinoblastoma 1 (inhibits)
   PMID 9529602
   Level 1: (E2F & ! Rb) CycE activity requires the presence of E2f and the absence of Rb (Helin, 1998).
- E2F: level 1 if Rb = 0 and CycA = 0 and CycB = 0 or p27 >= 1 and Rb = 0 and CycB = 0; otherwise 0
   inputs: cdk2/Cyclin A (inhibits), CycB (inhibits), Retinoblastoma 1 (inhibits), CDKN1B (activates)
   PMID 9529602, PMID 15363676, PMID 12559756
   Level 1: (! Rb & ! CycA & ! CycB) | (p27 & ! Rb & ! CycB) E2F is active in the absence of Rb, that blocks E2F self-transcriptional activation (Helin, 1998), and in the absence of CycA and CycB, that inhibit E2F (Novak and Tyson, 2004); CycA may be present, if its inhibitory activity is blocked by p27 (Coqueret, 2003).
- CDKN1B: level 1 if CycD = 0 and CycE = 0 and CycA = 0 and CycB = 0 or p27 >= 1 and not (CycE >= 1 and CycA >= 1) and CycB = 0 and CycD = 0; otherwise 0
   inputs: cdk2/Cyclin A (inhibits), CycB (inhibits), cdk4/6-Cyclin D (inhibits), cdk2/Cyclin E (inhibits), CDKN1B (activates)
   PMID 12559756
   Level 1: (! CycD & ! CycE & ! CycA & ! CycB) | (p27 & ! (CycE & CycA) & ! CycB &! CycD) p27 is active in the absence of the cyclins; when p27 is already present, it blocks the action of CycE or CycA (but not both of them) by sequestration (Coqueret, 2003).
- Retinoblastoma 1: level 1 if CycA = 0 and CycB = 0 and CycD = 0 and CycE = 0 or p27 >= 1 and CycB = 0 and CycD = 0; otherwise 0
   inputs: cdk2/Cyclin A (inhibits), CycB (inhibits), cdk4/6-Cyclin D (inhibits), cdk2/Cyclin E (inhibits), CDKN1B (activates)
   PMID 9020586, PMID 15363676
   Level 1: (! CycA & ! CycB & ! CycD & ! CycE) | (p27 & ! CycB & ! CycD) Rb is expressed in the absence of the cyclins, which inhibit it by phosphorylation (Novak and Tyson, 2004; Taya, 1997); it can be expressed in the presence of CycE or CycA if their inhibitory activity is blocked by p27 (Coqueret, 2003).
- E2 ubiquitin conjugating enzyme UbcH10: level 1 if Cdh1 = 0 or Cdh1 >= 1 and UbcH10 >= 1 and (Cdc20 >= 1 or CycA >= 1 or CycB >= 1); otherwise 0
   inputs: APC/C activator protein CDC20 (activates), PC/C activator protein CDH1 (inhibits), cdk2/Cyclin A (activates), CycB (activates), E2 ubiquitin conjugating enzyme UbcH10 (activates)
   PMID 15558010
   Level 1: ! Cdh1 | (Cdh1 & UbcH10 & (Cdc20 | CycA | CycB)) UbcH10 is active in the absence of Cdh1; this UbcH10 activity can be maintained in the presence of Cdh1 when at least one of its other targets is present (CycA, Cdc20, or CycB) (Rape and Kirschner, 2004).